Metabolic pathway of E
Application of leucine dehydrogenase Bcd from Bacillus subtilis for l-valine synthesis in Escherichia coli under microaerobic conditions. Ekaterina A. Savrasova, et al. Heliyon. 2019 Apr;5(4):e01406. PMC6449708, Fig. 2

Metabolic pathway of E. coli and l-valine biosynthetic pathway. EMP pathway, Embden–Meyerhof–Parnas pathway; PDHC, pyruvate dehydrogenase complex; GltA, citrate synthase; IivBN, acetolactate synthase I; IlvC, ketol-acid reductoisomerase; IlvD, dihydroxyacid dehydratase; IlvE, branched-chain amino acid aminotransferase; GdhA, glutamate dehydrogenase.

Possible Homo sapiens genes, matched automatically to the figure's text: PAEP, MAEA
